Model for the regulation of expression of genes in the p53 pathway by PARN deadenylase-associated p53 in different cellular conditions
Positive and negative feedback loops in the p53 and mRNA 3′ processing pathways. Emral Devany, et al. Proc Natl Acad Sci U S A. 2013 Feb 26;110(9):3351-3356. PMC3587245, F5

Model for the regulation of expression of genes in the p53 pathway by PARN deadenylase-associated p53 in different cellular conditions. (A) PARN deadenylase decreases the stability of the p53 mRNA in nonstress conditions. The AREs in the 3′ UTR of the p53 mRNA have an important role in this regulatory process. (B) Under DNA damage conditions, p53 protein accumulates, allowing its association to and activation of PARN deadenylase resulting in the decrease levels of target mRNAs in the p53-dependent DDR pathway.
